CEP162
Organism: Homo sapiens
Identifier: Q5TB80
Protein name: Centrosomal protein of 162 kDa

Regulation collected from pathway and interaction resources:
AR (Androgen receptor) regulates transcription of CEP162 [HTRIdb; PMID 20610535]
Binding partners, no direction known: CEP290 [HINT, IntAct; PMID 23644468, 26638075]

Intercellular roles and location: intracellular